microRNA: hsa-miR-3197
Species: Homo sapiens
Database: miRTarBase
Content: experimentally tested microRNA to target interactions; genes are those of the organism named

Weak evidence from HITS-CLIP, PMID 19536157 (2):
- PDE6B (phosphodiesterase 6B)
- KAT7 (lysine acetyltransferase 7)

Weak evidence from HITS-CLIP, PMID 23313552 (4):
- EVI5 (ecotropic viral integration site 5)
- NDEL1 (nudE neurodevelopment protein 1 like 1)
- SEPHS1 (selenophosphate synthetase 1)
- SRPRA (SRP receptor subunit alpha)

Weak evidence from HITS-CLIP, PMID 23824327 (7):
- A2ML1 (alpha-2-macroglobulin like 1)
- LRRC47 (leucine rich repeat containing 47)
- SCUBE3 (signal peptide, CUB domain and EGF like domain containing 3)
- IGF1 (insulin like growth factor 1)
- SLC10A6 (solute carrier family 10 member 6)
- UQCRQ (ubiquinol-cytochrome c reductase complex III subunit VII)
- RPP38-DT (RPP38 divergent transcript)

Weak evidence from HITS-CLIP, PMID 24906430 (1):
- BICD2 (BICD cargo adaptor 2)

Weak evidence from HITS-CLIP, PMID 27418678 (5):
DSEL PCNP RNF149 SEPTIN14 TRIM72

Weak evidence from PAR-CLIP, PMID 22012620 (1):
ARHGAP1

Weak evidence from PAR-CLIP, PMID 23446348 (1):
STOML1

Weak evidence from PAR-CLIP, PMID 23592263 (7):
- TBC1D19 (TBC1 domain family member 19)
- DUSP9 (dual specificity phosphatase 9)
- HAVCR1 (hepatitis A virus cellular receptor 1)
- YIPF2 (Yip1 domain family member 2)
- SLC37A2 (solute carrier family 37 member 2)
- ASGR2 (asialoglycoprotein receptor 2)
- GNB1L (G protein subunit beta 1 like)

Weak evidence from PAR-CLIP, PMID 26701625 (9):
AGO2 ANKS1A ASB16 CCDC127 ECE1 HPCAL1 NCOR2 NFIC RHBDD1

Weak evidence from PAR-CLIP, PMID 27292025 (8):
FBXL18, GPR75, PPFIBP1, PPM1K, TNFRSF13C, TNFSF15, TYRO3, ZNF790
